Organism: Homo sapiens
Source: DIANA-TarBase

Experimentally supported targets (132):
- GNAI2 (G protein subunit alpha i2)
- DHX8 (DEAH-box helicase 8)
- TRMT112 (tRNA methyltransferase activator subunit 11-2)
- BRK1 (BRICK1 subunit of SCAR/WAVE actin nucleating complex)
- AVL9 (AVL9 cell migration associated)
- AEN (apoptosis enhancing nuclease)
- NR6A1 (nuclear receptor subfamily 6 group A member 1)
- CARD10 (caspase recruitment domain family member 10)
- C1RL (complement C1r subcomponent like)
- RPS6 (ribosomal protein S6)
- SREK1 (splicing regulatory glutamic acid and lysine rich protein 1)
- ABL1 (ABL proto-oncogene 1, non-receptor tyrosine kinase)
- STX12 (syntaxin 12)
- RAPH1 (Ras association (RalGDS/AF-6) and pleckstrin homology domains 1)
- RAB20 (RAB20, member RAS oncogene family)
- SDCBP (syndecan binding protein)
- ACTL6A (actin like 6A)
- CLASP1 (cytoplasmic linker associated protein 1)
- DDHD1 (DDHD domain containing 1)
- WDR36 (WD repeat domain 36)
- ATXN1L (ataxin 1 like)
- TSPYL1 (TSPY like 1)
- SLC50A1 (solute carrier family 50 member 1)
- ITPRIPL2 (ITPRIP like 2)
- HAS2 (hyaluronan synthase 2)
- ZNF197 (zinc finger protein 197)
- SESN3 (sestrin 3)
- RBM26 (RNA binding motif protein 26)
- DDX60 (DExD/H-box helicase 60)
- IER2 (immediate early response 2)
- OTUD1 (OTU deubiquitinase 1)
- SLC16A3 (solute carrier family 16 member 3)
- RAD9A (RAD9 checkpoint clamp component A)
- ABHD17B (abhydrolase domain containing 17B, depalmitoylase)
- YTHDF3 (YTH N6-methyladenosine RNA binding protein F3)
- CD84 (CD84 molecule)
- NFE2L1 (NFE2 like bZIP transcription factor 1)
- TP53INP1 (tumor protein p53 inducible nuclear protein 1)
- PRKDC (protein kinase, DNA-activated, catalytic subunit)
- SNRNP27 (small nuclear ribonucleoprotein U4/U6.U5 subunit 27)
- RHBDD1 (rhomboid domain containing 1)
- STC1 (stanniocalcin 1)
- ACTN1 (actinin alpha 1)
- ZC3H10 (zinc finger CCCH-type containing 10)
- HYOU1 (hypoxia up-regulated 1)
- RFX5 (regulatory factor X5)
- BTG2 (BTG anti-proliferation factor 2)
- KBTBD6 (kelch repeat and BTB domain containing 6)
- YTHDF2 (YTH N6-methyladenosine RNA binding protein F2)
- SMAD4 (SMAD family member 4)
- MR1 (major histocompatibility complex, class I-related)
- COPA (coat protein complex I subunit alpha)
- NF1 (neurofibromin 1)
- MAP3K5 (mitogen-activated protein kinase kinase kinase 5)
- ARL8A (ARF like GTPase 8A)
- H4C2 (H4 clustered histone 2)
- CNNM3 (cyclin and CBS domain divalent metal cation transport mediator 3)
- STIM1 (stromal interaction molecule 1)
- TNFAIP8 (TNF alpha induced protein 8)
- RHPN2 (rhophilin Rho GTPase binding protein 2)
- GOPC (golgi associated PDZ and coiled-coil motif containing)
- HAPSTR1 (HUWE1 associated protein modifying stress responses)
- TRAM1 (translocation associated membrane protein 1)
- SQSTM1 (sequestosome 1)
- PTGS2 (prostaglandin-endoperoxide synthase 2)
- ACO1 (aconitase 1)
- HLA-C (major histocompatibility complex, class I, C)
- PPRC1 (PPARG related coactivator 1)
- ANXA7 (annexin A7)
- RAB18 (RAB18, member RAS oncogene family)
- ZNF367 (zinc finger protein 367)
- APMAP (adipocyte plasma membrane associated protein)
- CSDE1 (cold shock domain containing E1)
- KLHL42 (kelch like family member 42)
- SLC2A12 (solute carrier family 2 member 12)
- HLA-DPA1 (major histocompatibility complex, class II, DP alpha 1)
- PTAR1 (protein prenyltransferase alpha subunit repeat containing 1)
- BAZ1A (bromodomain adjacent to zinc finger domain 1A)
- AP3S2 (adaptor related protein complex 3 subunit sigma 2)
- ZNF410 (zinc finger protein 410)
- SLC26A2 (solute carrier family 26 member 2)
- MOB1B (MOB kinase activator 1B)
- ERRFI1 (ERBB receptor feedback inhibitor 1)
- SLFN11 (schlafen family member 11)
- SESTD1 (SEC14 and spectrin domain containing 1)
- RBL1 (RB transcriptional corepressor like 1)
- SLC1A5 (solute carrier family 1 member 5)
- PLA1A (phospholipase A1 member A)
- CDC25B (cell division cycle 25B)
- P2RX5 (purinergic receptor P2X 5)
- ISG20L2 (interferon stimulated exonuclease gene 20 like 2)
- TENT4B (terminal nucleotidyltransferase 4B)
- ADAM10 (ADAM metallopeptidase domain 10)
- TOMM70 (translocase of outer mitochondrial membrane 70)
- FERRY3 (FERRY endosomal RAB5 effector complex subunit 3)
- SYNJ1 (synaptojanin 1)
- MAML1 (mastermind like transcriptional coactivator 1)
- PHF3 (PHD finger protein 3)
- SF1 (splicing factor 1)
- MKLN1 (muskelin 1)
- HSPH1 (heat shock protein family H (Hsp110) member 1)
- SLC2A3 (solute carrier family 2 member 3)
- JUN (Jun proto-oncogene, AP-1 transcription factor subunit)
- METRNL (meteorin like, glial cell differentiation regulator)
- TRIM26 (tripartite motif containing 26)
- NUFIP2 (nuclear FMR1 interacting protein 2)
- BAIAP2 (BAR/IMD domain containing adaptor protein 2)
- AP1G2 (adaptor related protein complex 1 subunit gamma 2)
- TULP4 (TUB like protein 4)
- DNM2 (dynamin 2)
- ZNF823 (zinc finger protein 823)
- CASK (calcium/calmodulin dependent serine protein kinase)
- STAT5B (signal transducer and activator of transcription 5B)
- FLI1 (Fli-1 proto-oncogene, ETS transcription factor)
- PLIN2 (perilipin 2)
- RIC1 (RIC1 partner of RAB6A GEF complex)
- TNRC6A (trinucleotide repeat containing adaptor 6A)
- TMEM164 (transmembrane protein 164)
- SERPINB9 (serpin family B member 9)
- LCOR (ligand dependent nuclear receptor corepressor)
- SRPRB (SRP receptor subunit beta)
- ZSWIM4 (zinc finger SWIM-type containing 4)
- DCUN1D4 (defective in cullin neddylation 1 domain containing 4)
- HNRNPA3 (heterogeneous nuclear ribonucleoprotein A3)
- SLK (STE20 like kinase)
- MID1 (midline 1)
- KIAA1586 (KIAA1586)
- GART (phosphoribosylglycinamide formyltransferase, phosphoribosylglycinamide synthetase, phosphoribosylaminoimidazole synthetase)
- CPNE1 (copine 1)
- IRAK1 (interleukin 1 receptor associated kinase 1)
- KSR1 (kinase suppressor of ras 1)
- PIGB (phosphatidylinositol glycan anchor biosynthesis class B)

microRNA: hsa-miR-146a-5p
